A lipid-related gene of Arabidopsis thaliana (LIPID MAPS Proteome Database).

EC Number: 1.14.13.72
Summary: Encodes a member of the SMO1 family of sterol 4alpha-methyl oxidases.
Catalytic Activity: 3-beta-hydroxy-4-beta-methyl-5-alpha-cholest- 7-ene-4-alpha-carbaldehyde + NAD(P)H + O(2) = 3-beta-hydroxy-4- beta-methyl-5-alpha-cholest-7-ene-4-alpha-carboxylate + NAD(P)(+) + H(2)O.
Catalytic Activity: 4,4-dimethyl-5-alpha-cholest-7-en-3-beta-ol + NAD(P)H + O(2) = 4-beta-hydroxymethyl-4-alpha-methyl-5-alpha- cholest-7-en-3-beta-ol + NAD(P)(+) + H(2)O.
Catalytic Activity: 4-beta-hydroxymethyl-4-alpha-methyl-5-alpha- cholest-7-en-3-beta-ol + NAD(P)H + O(2) = 3-beta-hydroxy-4-beta- methyl-5-alpha-cholest-7-ene-4-alpha-carbaldehyde + NAD(P)(+) + 2 H(2)O.
Cofactor: Name=Fe cation; Xref=ChEBI:CHEBI:24875; Evidence={ECO:0000250};
Function: Non-heme iron oxygenase involved in sterols biosynthesis. 4,4-dimethyl-9-beta,19-cyclopropylsterols such as 24-methylenecycloartanol are the preferred substrates.
Similarity: Belongs to the sterol desaturase family. {ECO:0000305}.
Subcellular Location: Endoplasmic reticulum membrane {ECO:0000250}; Multi-pass membrane protein {ECO:0000250}.
KEGG pathways: Metabolic pathways; Steroid biosynthesis
GO function: C-4 methylsterol oxidase activity (IEA); iron ion binding (IEA)
GO process: fatty acid biosynthetic process (IEA); sterol biosynthetic process (IEA)
GO component: endoplasmic reticulum (IEA); integral component of membrane (IEA)
Domains: Fatty_acid_hydroxylase

The entry described above is SMO1-3, sterol 4-alpha methyl oxidase 1-3 (Arabidopsis thaliana).